A glycan

Properties:
- Mass: 1518.3
- Composition: (GlcNAc)1 (Man)8

This glycan is (GlcNAc)1 (Man)8.
KEGG glycan G00621

Cross-references:
- CCSD
- :
- 1678
- 8669
- 8699
- 9211
- 9789
- 9940
- 10001
- 13853
- 18107
- 32835
- GlyTouCan:
- G33188UJ
- JCGGDB:
- JCGG-STR008182
